Organism: Mycobacterium leprae (strain TN)

Sub-pathway: S-adenosyl-L-methionine from L-methionine
Step 1 of 1: S-adenosylmethionine synthase, gene metK (ML0544), UniProt Q9CCQ4, EC 2.5.1.6
  L-methionine + ATP + H2O = S-adenosyl-L-methionine + phosphate + diphosphate [RHEA:21080]
  Cofactors: Mg(2+), K(+)
  Location: Cytoplasm
  Evidence for the pathway: by sequence model

Pathway: S-adenosyl-L-methionine biosynthesis (amino-acid biosynthesis) in Mycobacterium leprae (strain TN).
